ydiQRST-fadK
Escherichia coli K-12 MG1655, RegulonDB 14.5

Location: 1779617-1784677, forward strand
Promoter sequences: the transcription start is the capital letter

Genes in order:
1. ydiQ (b1697): putative electron transfer flavoprotein subunit YdiQ
2. ydiR (b1698): putative electron transfer flavoprotein subunit YdiR
3. ydiS (b1699): putative electron transfer flavoprotein-quinone oxidoreductase YdiS
4. ydiT (b1700): ferredoxin-like protein YdiT
5. fadK (b1701): medium-chain-fatty-acid—CoA ligase

Transcription units:
- ydiQ, ydiR, ydiS, ydiT, fadK. Unrated evidence, PMID 12535077.
